Mixl1 (MGI:MGI:1351322)
Organism: Mus musculus
Type: Gene Ontology causal activity model

Annotated activities:
- Mixl1 acts causally upstream of or within heart development (results in development of heart) [mutant phenotype: PMID 12117810]
- Mixl1 acts causally upstream of or within cell migration involved in gastrulation (occurs in definitive endoderm; results in movement of endodermal cell) [mutant phenotype: PMID 17151016]
- Mixl1 acts causally upstream of or within digestive tract development (results in development of gut) [mutant phenotype: PMID 12117810]
- Mixl1 acts causally upstream of or within endoderm formation (results in formation of anatomical entity definitive endoderm) [mutant phenotype: PMID 17151016]
- Mixl1 acts causally upstream of or within hemopoiesis [direct assay: PMID 16403910]
- Mixl1 acts causally upstream of or within gastrulation [mutant phenotype: PMID 12117810]
- Mixl1 acts causally upstream of or within positive regulation of mesoderm development [direct assay: PMID 16403910]
- Mixl1 acts causally upstream of or within endoderm development (results in development of gut) [mutant phenotype: PMID 12117810]
Other statements:
- Mixl1 (located in nucleus (part of embryonic stem cell)) [direct assay: PMID 16403910]